BMP signaling pathway: BMP binds heterodimeric receptor to activate Smad proteins, which transactivate osteoblastogenic genes either directly or via Runx2
Integration of BMP, Wnt, and Notch signaling pathways in osteoblast differentiation. Grace L. Lin, et al. J Cell Biochem. ;112(12):3491-3501. PMC3202082, Figure 1

BMP signaling pathway: BMP binds heterodimeric receptor to activate Smad proteins, which transactivate osteoblastogenic genes either directly or via Runx2. Adapted from .

Text mining of the figure suggests these Homo sapiens genes: GDF6, SMAD5, SMAD4, BMP8A, GDF1, SMAD3, SMAD9, BMP10, BMP2, SMAD2, SMAD1, RUNX2, GDF2, SMAD6, BMP1, BMPR2, BMP8B, BMP6, BMP3, GDF7, BMP15, GDF3, BMP4, BMP7, GDF5, SMAD7, BMP5
